# Astaxanthin
KEGG compound C08580
Also called: (3S,3'S)-Astaxanthin; (3S,3'S)-3,3'-Dihydroxy-beta,beta-carotene-4,4'-dione

[Properties]
  Formula: C40H52O4
  Exact mass: 596.3866
  Mol weight: 596.84

[Reactions]
  Phoenicoxanthin + 2 Reduced ferredoxin + H+ + Oxygen <=> Astaxanthin + 2 Oxidized ferredoxin + H2O (R07572, EC 1.14.15.24)
  Adonixanthin + 2 Reduced acceptor + 2 Oxygen <=> Astaxanthin + 2 Acceptor + 3 H2O (R07573, EC 1.14.99.64)
  Astaxanthin <=> Astaxanthin diester (R08102)

[Pathways]
  Carotenoid biosynthesis (map00906)
  Metabolic pathways (map01100)
  Biosynthesis of secondary metabolites (map01110)

[Modules]
  Astaxanthin biosynthesis, beta-carotene => astaxanthin (M01044)

[Classification]
  Lipids > PR  Prenol lipids > PR01 Isoprenoids > PR0107 C40 isoprenoids (tetraterpenes)
  Phytochemical compounds > Terpenoids > Carotenoids and apocarotenoids > Carotenoids
  Secondary metabolites in pathway maps [br08011.html] > Biosynthetic pathways and modules of secondary metabolites

[Cross-references]
  CAS: 472-61-7
  PubChem: 10773
  ChEBI: 40968
  LIPIDMAPS: LMPR01070263
  KNApSAcK: C00000918
  PDB-CCD: AXT[PDBj]
  J-GLOBAL: J11.883D
